Cyp2j6, cytochrome P450, family 2, subfamily j, polypeptide 6 (Mus musculus)
============================================================

Lipid-related gene in the LIPID MAPS Proteome Database (LMP000185). Gene ID 13110. UniProt O54750.

Synonyms: -
Alternate names: cytochrome P450 2J6; CYPIIJ6; cytochrome P450, 2j6; arachidonic acid epoxygenase
Map Location: 4 C5 4 44.62 cM
EC Number: 1.14.14.1
Catalytic Activity: RH + reduced flavoprotein + O(2) = ROH + oxidized flavoprotein + H(2)O.
Cofactor: Name=heme; Xref=ChEBI:CHEBI:30413; Evidence={ECO:0000250};
Similarity: Belongs to the cytochrome P450 family. {ECO:0000305}.
Subcellular Location: Endoplasmic reticulum membrane; Peripheral membrane protein. Microsome membrane; Peripheral membrane protein.
KEGG pathways: Inflammatory mediator regulation of TRP channels; Linoleic acid metabolism; Ovarian steroidogenesis; Serotonergic synapse
GO function: arachidonic acid epoxygenase activity (IMP); aromatase activity (IEA); heme binding (IEA); iron ion binding (IEA); NADPH-hemoprotein reductase activity (IEA)
GO process: arachidonic acid metabolic process (IEA); female pregnancy (IEA); response to organic cyclic compound (IEA); retinoid metabolic process (IEA)
GO component: endoplasmic reticulum (IDA); membrane (IEA)
Domains: Cytochrome P450; Cytochrome P450, E-class, group I; Cytochrome P450, E-class, group I, CYP2J-like; Cytochrome P450, conserved site